A KEGG ortholog group

Name of this ortholog: antizyme inhibitor 1
KEGG ortholog K27904
Symbol: AZIN1

[Genes in model organisms]
* Homo sapiens (human): AZIN1
